Regulon: ArsR regulon
Organism: Desulfovibrio piger ATCC 29098
Source: RegPrecise 3
Regulator type: Transcription factor
Regulation mode: repressor
Size: 2 genes in 2 operons
Method: comparative genomics reconstruction; positions are relative to the first gene's start codon
Biological process: Arsenic resistance
Effector: Arsenate
Regulator family: ArsR
Regulator locus tag: DESPIG_02964
Regulog: ArsR - Desulfovibrionales

Regulated operons:
- arsR. Site: ATTTTGCCAAATGACCAAAT at -31 (score 5.6). Genes: arsR (DESPIG_02964): ArsR family transcriptional regulator.
- DESPIG_02962. Sites: ATTTGGCAATTTTGCCAATA at -30 (score 5.2); ATTTTGCCAATAAGGAATAT at -22 (score 4.5). Genes: DESPIG_02962: permease.
